Reaction: H2O + Palmitoleoyl-CoA <-> Coenzyme A + Palmitoleic acid (SABIO-RK)

Homo sapiens: palmitoyl-CoA hydrolase (EC 3.1.2.2), ACOT2 (P49753). Source: Analysis of the mouse and human acyl-CoA thioesterase (ACOT) gene clusters shows that convergent, functional evolution results in a reduced number of human peroxisomal ACOTs (PMID 16940157).
  - Palmitoleoyl-CoA + H2O => Palmitoleic acid + Coenzyme A; tissue liver; recombinant; pH 7.4; Km(Palmitoleoyl-CoA) 4.5e-06 M, Vmax 1.102e-05 mol s^-1 g^-1
Homo sapiens: palmitoyl-CoA hydrolase (EC 3.1.2.2), ACOT1 (Q86TX2). Source: Analysis of the mouse and human acyl-CoA thioesterase (ACOT) gene clusters shows that convergent, functional evolution results in a reduced number of human peroxisomal ACOTs (PMID 16940157).
  - Palmitoleoyl-CoA + H2O => Coenzyme A + Palmitoleic acid; tissue liver; recombinant; pH 7.4; Vmax 9.617e-06 mol s^-1 g^-1, Km(Palmitoleoyl-CoA) 2.4e-06 M
Homo sapiens: palmitoyl-CoA hydrolase (EC 3.1.2.2), THEM5 (Q8N1Q8). Source: Acyl coenzyme A thioesterase Them5/Acot15 is involved in cardiolipin remodeling and fatty liver development (PMID 22586271).
  - Palmitoleoyl-CoA + H2O => Palmitoleic acid + Coenzyme A; tissue liver; rate law Michaelis-Menten; recombinant; pH 7.5, 37 °C; kcat 11.5 s^-1, Km(Palmitoleoyl-CoA) 2.67e-05 M, concentration(Palmitoleoyl-CoA) 1e-06 to 0.0002 M, kcat/Km(Palmitoleoyl-CoA) 4.3e+05 M^-1 s^-1
Homo sapiens: acyl-CoA hydrolase (EC 3.1.2.20), ACOT13 (Q9NPJ3). Source: The mechanisms of human hotdog-fold thioesterase 2 (hTHEM2) substrate recognition and catalysis illuminated by a structure and function based analysis (PMID 19170545).
  - Palmitoleoyl-CoA + H2O => Coenzyme A + Palmitoleic acid; rate law Michaelis-Menten; recombinant; pH 7.5, 25 °C; kcat/Km(Palmitoleoyl-CoA) 1900 M^-1 s^-1, kcat 0.017 ± 0.001 s^-1, Km(Palmitoleoyl-CoA) 9e-06 ± 2e-06 M
Mus musculus: palmitoyl-CoA hydrolase (EC 3.1.2.2), Acot1 (O55137). Source: The peroxisome proliferator-induced cytosolic type I acyl-CoA thioesterase (CTE-I) is a serine-histidine-aspartic acid alpha /beta hydrolase (PMID 11694534).
  - Palmitoleoyl-CoA + H2O => Palmitoleic acid + Coenzyme A; tissue liver; recombinant; Km(Palmitoleoyl-CoA) 1.1e-06 M, Vmax 1.035e-05 mol s^-1 g^-1, concentration(Palmitoleoyl-CoA) 0 to 1e-05 M
Mus musculus: palmitoyl-CoA hydrolase (EC 3.1.2.2), Acot5 (Q6Q2Z6). Source: Molecular cloning and characterization of two mouse peroxisome proliferator-activated receptor alpha (PPARalpha)-regulated peroxisomal acyl-CoA thioesterases (PMID 15007068).
  - H2O + Palmitoleoyl-CoA => Palmitoleic acid + Coenzyme A; tissue liver; recombinant; pH 7.4; Vmax 5.333e-06 mol s^-1 g^-1, Km(Palmitoleoyl-CoA) 7e-06 M, concentration(Palmitoleoyl-CoA) 0 to 2.5e-05 M
Mus musculus: palmitoyl-CoA hydrolase (EC 3.1.2.2), Acot3 (Q9QYR7). Source: Molecular cloning and characterization of two mouse peroxisome proliferator-activated receptor alpha (PPARalpha)-regulated peroxisomal acyl-CoA thioesterases (PMID 15007068).
  - H2O + Palmitoleoyl-CoA => Coenzyme A + Palmitoleic acid; tissue liver; recombinant; pH 7.4; Km(Palmitoleoyl-CoA) 2.8e-06 M, Vmax 1.55e-05 mol s^-1 g^-1, concentration(Palmitoleoyl-CoA) 0 to 2.5e-05 M
Rhodotorula aurantiaca: palmitoyl-CoA hydrolase (EC 3.1.2.2). Source: Influence of moderate temperatures on myristoyl-CoA metabolism and acyl-CoA thioesterase activity in the psychrophilic antarctic yeast Rhodotorula aurantiaca (PMID 11279019).
  - Palmitoleoyl-CoA + H2O => Coenzyme A + Palmitoleic acid; rate law Michaelis-Menten; pH 7.2, 25 °C; kcat/Km(Palmitoleoyl-CoA) 2e+06 M^-1 s^-1, concentration(Palmitoleic acid) 1e-05 to 0.00015 M, kcat 106 ± 12 s^-1, Km(Palmitoleoyl-CoA) 5.8e-05 ± 1.4e-05 M